Organism: Desulfosudis oleivorans (strain DSM 6200 / JCM 39069 / Hxd3) (Desulfococcus oleovorans)

Sub-pathway: L-seryl-tRNA(Sec) from L-serine and tRNA(Sec)
Step 1 of 1: Serine--tRNA ligase, gene serS (Dole_2745), UniProt A8ZXS1, EC 6.1.1.11
  tRNA(Ser) + L-serine + ATP = L-seryl-tRNA(Ser) + AMP + diphosphate + H(+) [RHEA:12292]
  tRNA(Sec) + L-serine + ATP = L-seryl-tRNA(Sec) + AMP + diphosphate + H(+) [RHEA:42580]
  Location: Cytoplasm
  Function: Catalyzes the attachment of serine to tRNA(Ser). Is also able to aminoacylate tRNA(Sec) with serine, to form the misacylated tRNA L-seryl-tRNA(Sec), which will be further converted into selenocysteinyl-tRNA(Sec).
  Evidence for the pathway: by sequence model

Pathway: selenocysteinyl-tRNA(Sec) biosynthesis (aminoacyl-trna biosynthesis) in Desulfosudis oleivorans (strain DSM 6200 / JCM 39069 / Hxd3) (Desulfococcus oleovorans).
